(3R)-hydroxy-5-methylhexanoyl-[ACP] (cpd42634) in ModelSEED biochemistry

Formed in:
- NADPH + H+ + 5-methyl-3-oxo-hexanoyl-ACP <=> NADP + (3R)-hydroxy-5-methylhexanoyl-[ACP] (rxn53828)
Consumed in:
- (3R)-hydroxy-5-methylhexanoyl-[ACP] <=> H2O + (2E)-5-methylhexenoyl-[ACP] (rxn53831)